Receptor: Clec7a
Organism: Mus musculus
Protein name: C-type lectin domain family 7 member A

Ligands in cell-cell communication lists:
- Lgals3 (Galectin-3): listed by NicheNet v1; predicted
- Lgals9 (Galectin-9): listed by CellTalkDB; PMID 28394331